Sphingolipid pathway (C16:0 N-acyl substituent) (Sphpathway16)

LIPID MAPS Pathway Editor map (mouse macrophage lipidomics).

Serine + Palmitoyl-CoA => 3-keto-sphinganine; enzyme: Sptlc1/Sptlc2
3-keto-sphinganine => Sphinganine + (unlabelled junction in the map); enzyme: Fvt1
Sphinganine => Sphinganine-P; enzyme: Sphk1/Sphk2
Sphinganine-P => hexadecanal + Ethanolamine-P; enzyme: Sgpl1
C16DH CerP => C16DH Cer; enzyme: Cerk
C16DH Cer => C16DH Sphingomyelin; enzyme: Tmem23
C16DH Cer => C16DH GlcCer; enzyme: Ugcg
C16DH Cer => DH Gal Ceramide; enzyme: Ugt8a
C16DH Cer => C16 Cer; enzyme: Degs1/Degs2
C16 Cer => C16 Sphingomyelin; enzyme: Tmem23
C16 Cer => C16 CerP; enzyme: Cerk
C16 Cer + Ugt8a + Ugt8a => Gal Ceramide
C16 Cer => C16 GlcCer; enzyme: Ugcg
C16DH Sphingomyelin => C16DH Cer; enzyme: Smpd1
C16 Sphingomyelin => C16 Cer; enzyme: Smpd1
C16 Cer => Sphingosine; enzyme: Asah1
Sphingosine-P => hexadecanal + Ethanolamine-P; enzyme: Sgpl1
Sphingosine => Sphingosine-P; enzyme: Sphk1/Sphk2
Sphingosine-P => Sphingosine; enzyme: Ppap2a/Ppap2b/Ppap2c
(unlabelled junction in the map) => C16DH Cer; enzyme: Lass5/Lass6
(unlabelled junction in the map) => (unlabelled junction in the map)